A human disease entry

Pathogens
* Simkania negevensis

This disease is Simkania negevensis infection.
KEGG disease H01064
Category: Bacterial infectious disease

Simkania negevensis is a recently found Chlamydia-like organism. It is associated with respiratory diseases such as pneumonia in adults and bronchiolitis in infants.

Classification
* Genome-based classification of infectious diseases > Bacterial infections > Infections caused by chlamydia

References
* Heiskanen-Kosma T et al. Simkania negevensis may be a true cause of community acquired pneumonia in children. Scand J Infect Dis 40:127-30 (2008) doi:10.1080/00365540701558680
* Friedman MG et al. Infections with the chlamydia-like microorganism Simkania negevensis, a possible emerging pathogen. Microbes Infect 5:1013-21 (2003) doi:10.1016/S1286-4579(03)00188-6
